Epigenetic regulation at the RUNX3 AS-associated locus
RUNX3 and T-Bet in Immunopathogenesis of Ankylosing Spondylitis—Novel Targets for Therapy?. Matteo Vecellio, et al. Front Immunol. 2018;9:3132. PMC6335330, Figure 1

Epigenetic regulation at the RUNX3 AS-associated locus. In CD8+ T-cells the regulatory region upstream the promoter of RUNX3 is characterized by binding of several TFs, included p300 and IRF4, and enhancer histone marks (H3K4Me1). RUNX3 AS-risk allele has an epigenetic effect to reduce RUNX3 expression that might affect CD8+ T-cell numbers and function. The contribution of other genes associated with AS, like T-bet, Eomes and IL7R strengthen the involvement of CD8+ T-cells development pathway in AS pathogenesis.

Automatic matches of the figure's words to Homo sapiens gene names (unchecked): EOMES, IL7R, RUNX3, IRF4
